Regulon: MOCO_RNA_motif regulon
Species: Haemophilus somnus 2336
Database: RegPrecise 3
Biological process: Molybdopterin biosynthesis; Molybdenum homeostasis
Effector: Molybdenum
Regulator family: RF01055
Regulog: MOCO_RNA_motif - Pasteurellales
Regulator type: RNA regulatory element
Size: 5 genes in 2 operons
Method: comparative genomics reconstruction; positions are relative to the first gene's start codon

Regulated operons:
Operon bisC
  Element: AAAAAACTGACGACT... at -236 (score 80)
  bisC (HSM_1275): Biotin sulfoxide reductase, Mo2+ dependent
Operon moaA-moaC-moaD-moaE
  Element: CGTTATCGCATAACT... at -124 (score 79)
  moaA (HSM_1509): Molybdenum cofactor biosynthesis protein MoaA
  moaC (HSM_1508): Molybdenum cofactor biosynthesis protein MoaC
  moaD (HSM_1507): Molybdenum cofactor biosynthesis protein MoaD
  moaE (HSM_1506): Molybdenum cofactor biosynthesis protein MoaE
